One subsystem of OptFlux repository model Nmb_iTM560, a genome-scale metabolic model of an organism that the file does not name: 3 reactions and 3 genes.
The model file names no subsystems; reactions are grouped by the subsystem or pathway that their identifiers have in BiGG, VMH, KEGG or MetaCyc, so a group may be only a fragment of its pathway.

1. Methylglyoxal synthase, EC 4.2.3.3
   Dihydroxyacetone phosphate -> Methylglyoxal + Phosphate  (cytosol)
   Genes: Orphan

2. Lactoylglutathione lyase, EC 4.4.1.5
   Reduced glutathione + Methylglyoxal -> lgt_S  (cytosol)
   Genes: NMB0340

3. Hydroxyacylglutathione hydrolase, EC 3.1.2.6
   H2O + lgt_S <-> Reduced glutathione + H+ + D-Lactate  (cytosol)
   Genes: NMB1997

Subsystem: Methylglyoxal Metabolism